MGAT4C (Homo sapiens): relations recorded in KEGG
These relations were computed from reaction records, so a cited paper may support only one of the underlying steps.

MGAT4C catalyses a step that follows the step catalysed by B3GLCT; B4GALT5; ENTPD3; EXTL3; GBGT1; GCNT3; GCNT4; GXYLT1; GYS2; LFNG; MGAT5B; OGT; PLOD3; PNPT1; POGLUT1; POMGNT1.
MGAT4C catalyses a step that precedes the step catalysed by AK3; B3GLCT; ENTPD3; ENTPD5; EXTL3; GBGT1; GCNT3; GCNT4; GXYLT1; LFNG; MGAT5B; OGT; PLOD3; PNPT1; POGLUT1; POMGNT1.